MNXR147336: beta-glucuronidase

Reaction: a beta-D-glucuronoside + H2O = D-glucuronate + an alcohol
Not balanced or not checked.
EC numbers: 3.2.1.31 (beta-glucuronidase)

The same reaction in each source database:
- MetaCyc BETA-GLUCURONID-RXN: a beta-D-glucuronide + H2O => D-glucopyranuronate + an alcohol
